MNXR105293: Igg lc

Reaction: 424 GDP [side 1] + 213 diphosphate [side 1] + Igg lc [side 2] + ADP [side 1] + 213 AMP [side 1] + 425 phosphate [side 1] = 424 GTP [side 1] + 15 L-alanine [side 1] + 13 L-leucine [side 1] + 3 L-histidine [side 1] + 7 L-asparagine [side 1] + 13 L-proline [side 1] + 13 L-lysine [side 1] + 6 L-aspartate [side 1] + 17 L-threonine [side 1] + 16 L-valine [side 1] + 13 glycine [side 1] + 12 L-glutamine [side 1] + 214 ATP [side 1] + 7 L-isoleucine [side 1] + 35 L-serine [side 1] + 5 L-cysteine [side 1] + L-methionine [side 1] + 6 L-arginine [side 1] + 11 L-glutamate [side 1] + 4 L-tryptophan [side 1] + 7 L-phenylalanine [side 1] + 9 L-tyrosine [side 1] + 425 H2O [side 1]
Not balanced or not checked. Transport between compartments.
Compounds:
- GDP (MNXM1103285; chebi:58189), C10H12N5O11P2, charge -3, SMILES NC1=NC2=C(N=CN2[C@@H]2O[C@H](COP(=O)([O-])OP(=O)([O-])[O-])[C@@H](O)[C@H]2O)C(=O)N1
- diphosphate (MNXM11; chebi:33019), HO7P2, charge -3, SMILES [H]OP(=O)([O-])OP(=O)([O-])[O-]
- Igg lc (MNXM164843; biggM:igg_lc)
- ADP (MNXM40333; chebi:456216), C10H12N5O10P2, charge -3, SMILES NC1=NC=NC2=C1N=CN2[C@@H]1O[C@H](COP(=O)([O-])OP(=O)([O-])[O-])[C@@H](O)[C@H]1O
- AMP (MNXM728294; chebi:456215), C10H12N5O7P, charge -2, SMILES NC1=NC=NC2=C1N=CN2[C@@H]1O[C@H](COP(=O)([O-])[O-])[C@@H](O)[C@H]1O
- phosphate (MNXM9; chebi:43474), HO4P, charge -2, SMILES [H]OP(=O)([O-])[O-]
- GTP (MNXM1103553; chebi:37565), C10H12N5O14P3, charge -4, SMILES NC1=NC2=C(N=CN2[C@@H]2O[C@H](COP(=O)([O-])OP(=O)([O-])OP(=O)([O-])[O-])[C@@H](O)[C@H]2O)C(=O)N1
- L-alanine (MNXM1105732; chebi:57972), C3H7NO2, charge 0, SMILES C[C@H]([NH3+])C(=O)[O-]
- L-leucine (MNXM1106761; chebi:57427), C6H13NO2, charge 0, SMILES CC(C)C[C@H]([NH3+])C(=O)[O-]
- L-histidine (MNXM1107769; chebi:57595), C6H9N3O2, charge 0, SMILES [NH3+][C@@H](CC1=CNC=N1)C(=O)[O-]
- L-asparagine (MNXM1107821; chebi:58048), C4H8N2O3, charge 0, SMILES NC(=O)C[C@H]([NH3+])C(=O)[O-]
- L-proline (MNXM114; chebi:60039), C5H9NO2, charge 0, SMILES O=C([O-])[C@@H]1CCC[NH2+]1
- L-lysine (MNXM1364268; chebi:32551), C6H15N2O2, charge 1, SMILES [NH3+]CCCC[C@H]([NH3+])C(=O)[O-]
- L-aspartate (MNXM1364497; chebi:29991), C4H6NO4, charge -1, SMILES [NH3+][C@@H](CC(=O)[O-])C(=O)[O-]
- L-threonine (MNXM142; chebi:57926), C4H9NO3, charge 0, SMILES C[C@@H](O)[C@H]([NH3+])C(=O)[O-]
- L-valine (MNXM199; chebi:57762), C5H11NO2, charge 0, SMILES CC(C)[C@H]([NH3+])C(=O)[O-]
- glycine (MNXM29; chebi:57305), C2H5NO2, charge 0, SMILES [NH3+]CC(=O)[O-]
- L-glutamine (MNXM37; chebi:58359), C5H10N2O3, charge 0, SMILES NC(=O)CC[C@H]([NH3+])C(=O)[O-]
- ATP (MNXM3; chebi:30616), C10H12N5O13P3, charge -4, SMILES NC1=NC=NC2=C1N=CN2[C@@H]1O[C@H](COP(=O)([O-])OP(=O)([O-])OP(=O)([O-])[O-])[C@@H](O)[C@H]1O
- L-isoleucine (MNXM728337; chebi:58045), C6H13NO2, charge 0, SMILES CC[C@H](C)[C@H]([NH3+])C(=O)[O-]
- L-serine (MNXM737787; chebi:33384), C3H7NO3, charge 0, SMILES [NH3+][C@@H](CO)C(=O)[O-]
- L-cysteine (MNXM738068; chebi:35235), C3H7NO2S, charge 0, SMILES [NH3+][C@@H](CS)C(=O)[O-]
- L-methionine (MNXM738804; chebi:57844), C5H11NO2S, charge 0, SMILES CSCC[C@H]([NH3+])C(=O)[O-]
- L-arginine (MNXM739527; chebi:32682), C6H15N4O2, charge 1, SMILES NC(=[NH2+])NCCC[C@H]([NH3+])C(=O)[O-]
- L-glutamate (MNXM741173; chebi:29985), C5H8NO4, charge -1, SMILES [NH3+][C@@H](CCC(=O)[O-])C(=O)[O-]
- L-tryptophan (MNXM741553; chebi:57912), C11H12N2O2, charge 0, SMILES [NH3+][C@@H](CC1=CNC2=C1C=CC=C2)C(=O)[O-]
- L-phenylalanine (MNXM741664; chebi:58095), C9H11NO2, charge 0, SMILES [NH3+][C@@H](CC1=CC=CC=C1)C(=O)[O-]
- L-tyrosine (MNXM76; chebi:58315), C9H11NO3, charge 0, SMILES [NH3+][C@@H](CC1=CC=C(O)C=C1)C(=O)[O-]
- H2O (WATER; mnx:WATER), H2O, charge 0, SMILES [H]O[H]

The same reaction in each source database:
- BiGG igg_lc (Igg lc): ADP C10H12N5O10P2 [cytosol] + 213 AMP C10H12N5O7P [cytosol] + 424 GDP C10H12N5O11P2 [cytosol] + 425 H+ [cytosol] + 425 Phosphate [cytosol] + 213 Diphosphate [cytosol] + Igg lc[r] [endoplasmic reticulum] = 15 L-Alanine [cytosol] + 6 L-Arginine [cytosol] + 7 L-Asparagine [cytosol] + 6 L-Aspartate [cytosol] + 214 ATP C10H12N5O13P3 [cytosol] + 5 L-Cysteine [cytosol] + 12 L-Glutamine [cytosol] + 11 L-Glutamate [cytosol] + 13 Glycine [cytosol] + 424 GTP C10H12N5O14P3 [cytosol] + 425 H2O H2O [cytosol] + 3 L-Histidine [cytosol] + 7 L-Isoleucine [cytosol] + 13 L-Leucine [cytosol] + 13 L-Lysine [cytosol] + L-Methionine [cytosol] + 7 L-Phenylalanine [cytosol] + 13 L-Proline [cytosol] + 35 L-Serine [cytosol] + 17 L-Threonine [cytosol] + 4 L-Tryptophan [cytosol] + 9 L-Tyrosine [cytosol] + 16 L-Valine [cytosol]
